Co-precorrin-3 + S-adenosyl-L-methionine = Co-precorrin-4 + S-adenosyl-L-homocysteine
Rhea reaction RHEA:26273

Left side:
- Co-precorrin-3 [cobalt-precorrin-3(8−)]: CHEBI:60060; formula C43H40CoN4O16, charge -8; SMILES CC1=C2[N+]3=C(C=C4N5C(=CC6=[N+]7C(=C(CCC(=O)[O-])C6CC(=O)[O-])Cc6c(CCC(=O)[O-])c(CC(=O)[O-])c1n6[Co-2]573)[C@@H](CCC(=O)[O-])[C@]4(C)CC(=O)[O-])[C@@H](CCC(=O)[O-])[C@]2(C)CC(=O)[O-]
- S-adenosyl-L-methionine [S-adenosyl-L-methionine zwitterion]: CHEBI:59789; formula C15H23N6O5S, charge 1; SMILES C[S+](CC[C@H]([NH3+])C(=O)[O-])C[C@H]1O[C@@H](n2cnc3c(N)ncnc32)[C@H](O)[C@@H]1O
Right side:
- Co-precorrin-4 [cobalt-precorrin-4(7−)]: CHEBI:60061; formula C44H43CoN4O16, charge -7; SMILES CC1OC(=O)C[C@@]2(C)[C@H](CCC(=O)[O-])C3=CC4=[N+]5C(=Cc6c(CC(=O)[O-])c(CCC(=O)[O-])c7n6[Co-2]56N3C12C1=C(CC(=O)[O-])[C@@](C)(CCC(=O)[O-])C(=[N+]16)C7)[C@@H](CCC(=O)[O-])[C@]4(C)CC(=O)[O-]
- S-adenosyl-L-homocysteine [S-adenosyl-L-homocysteine zwitterion]: CHEBI:57856; formula C14H20N6O5S, charge 0; SMILES Nc1ncnc2c1ncn2[C@@H]1O[C@H](CSCC[C@H]([NH3+])C(=O)[O-])[C@@H](O)[C@H]1O
Reaction SMILES (left to right): CC1=C2/[N+]3=C(/C=C4\N5/C(=C\C6=[N+]7C(=C(CCC(=O)[O-])C6CC(=O)[O-])CC6=C(CCC(=O)[O-])C(CC(=O)[O-])=C1N6[Co-2]573)[C@@H](CCC(=O)[O-])[C@]4(C)CC(=O)[O-])[C@@H](CCC(=O)[O-])[C@]2(C)CC(=O)[O-].C[S+](CC[C@H]([NH3+])C(=O)[O-])C[C@H]1O[C@@H](N2C=NC3=C2N=CN=C3N)[C@H](O)[C@@H]1O>>CC1OC(=O)C[C@@]2(C)[C@H](CCC(=O)[O-])/C3=C/C4=[N+]5C(=CC6=C(CC(=O)[O-])C(CCC(=O)[O-])=C7CC8=[N+]9C(=C(CC(=O)[O-])[C@@]8(C)CCC(=O)[O-])C12N3[Co-2]95N67)[C@@H](CCC(=O)[O-])[C@]4(C)CC(=O)[O-].NC1=NC=NC2=C1N=CN2[C@@H]1O[C@H](CSCC[C@H]([NH3+])C(=O)[O-])[C@@H](O)[C@H]1O
Status: approved, chemically balanced.
Gene Ontology function: GO:0043782 cobalt-precorrin-3 C17-methyltransferase activity
Cross-references: MetaCyc RXN-8761; KEGG R05809

Literature: PMID:16198574, PMID:8962047
